lonidamine
organism not stated, Comparative Toxicogenomics Database, MeSH C016371

Lonidamine results in decreased activity of protein:
- CFTR (PMID 12606488)
- HK1 (PMID 21332213)
